Compound: Bufferin
KEGG compound C13400
Also called: Aspirin softam

Properties
Formula: C9H8O4. C2H4NO2. CO3. Al. Mg. 2OH
Exact mass: 399.0233
Mol weight: 399.5262

Cross-references
CAS: 53664-49-6
PubChem: 586142
ChEBI: 31318
NIKKAJI: J2.207.789I
